RHEA:69927: adenosine(out) + Na(+)(out) = adenosine(in) + Na(+)(in)

Left side:
- adenosine (outside): CHEBI:16335; formula C10H13N5O4, charge 0; SMILES Nc1ncnc2c1ncn2[C@@H]1O[C@H](CO)[C@@H](O)[C@H]1O
- Na(+) [sodium(1+)] (outside): CHEBI:29101; formula Na, charge 1; SMILES [Na+]
Right side:
- adenosine (inside): CHEBI:16335; formula C10H13N5O4, charge 0; SMILES Nc1ncnc2c1ncn2[C@@H]1O[C@H](CO)[C@@H](O)[C@H]1O
- Na(+) [sodium(1+)] (inside): CHEBI:29101; formula Na, charge 1; SMILES [Na+]
Reaction SMILES (left to right): NC1=C2N=CN([C@@H]3O[C@H](CO)[C@@H](O)[C@H]3O)C2=NC=N1.[Na+]>>NC1=C2N=CN([C@@H]3O[C@H](CO)[C@@H](O)[C@H]3O)C2=NC=N1.[Na+]
Status: approved, transport across a membrane, chemically balanced.
Cross-references: Reactome R-HSA-109530.3; Reactome R-HSA-109538.3; Reactome R-HSA-109539.3

Enzymes curated in Swiss-Prot (8 proteins, 5 organisms):
- Homo sapiens (Human): SLC28A1, Sodium/nucleoside cotransporter 1 (O00337; experimental; PMID:10455109, PMID:15194733, PMID:21998139, PMID:32126230, PMID:9124315); SLC28A2, Sodium/nucleoside cotransporter 2 (O43868; experimental; PMID:10087507)
- Rattus norvegicus (Rat): Slc28a1, Sodium/nucleoside cotransporter 1 (Q62674; experimental; PMID:8027026, PMID:8967974); Slc28a2, Sodium/nucleoside cotransporter 2 (Q62773; experimental; PMID:7775409)
- Mus musculus (Mouse): Slc28a1, Sodium/nucleoside cotransporter 1 (E9PXX9; by similarity); Slc28a2, Sodium/nucleoside cotransporter 2 (O88627; by similarity)
- Oryctolagus cuniculus (Rabbit): SLC28A1, Sodium/nucleoside cotransporter 1 (Q9MZT2; by similarity)
- Sus scrofa (Pig): SLC28A1, Sodium/nucleoside cotransporter 1 (O62667; by similarity)

Literature: PMID:10087507, PMID:17453413
